One subsystem of  (BioModels MODEL2408040003), a genome-scale metabolic model of an unnamed organism: 2 reactions and 1 gene.

1. di-trans,poly-cis-Decaprenyl-diphosphate:isopentenyl-diphosphate undecaprenylcistransferase, EC 2.5.1.31
   7 Isopentenyl_diphosphate + Geranylgeranyl_diphosphate -> 7 Diphosphate + di trans poly cis Undecaprenyl diphosphate  (cytosol)
   Genes: LdBPK_130020

2. undecaprenyl-diphosphate synthase, EC 2.5.1.31
   Isopentenyl_diphosphate + all trans Decaprenyl diphosphate -> Diphosphate + Undecaprenyl_diphosphate  (cytosol)
   Genes: LdBPK_130020

Subsystem: *Terpenoid biosynthesis